One subsystem of Rienksma2014 - Genome-scale constraint-based metabolic model of M.tuberculosis (BioModels MODEL1411110000), a genome-scale metabolic model of Mycobacterium tuberculosis: 2 reactions and 2 genes.

- ATP ⇌ ADP + Polyphosphate in the cytoplasm. R02184 (EC 2.7.4.1), encoded by Rv2984.
- H2O + Diphosphate → 2 Orthophosphate in the cytoplasm. R00004 (EC 3.6.1.1), encoded by Rv3628.

Genes: Rv2984, Rv3628

Subsystem: Phosphate metabolism